Text mining of the figure suggests these Homo sapiens genes: TLR4, CD14, TIRAP, IRAK4, MYD88, IRAK1, CXCL10

Caption: TLR4 intracellular signaling cascade. The MyD88-dependent pathway induces NF-κB translocation and expression of pro-inflammatory cytokine genes. The MyD88-independent pathway induces NF-κB or IRF3 translocation, leading to expression of pro-inflammatory cytokine genes by NF-κB or IFN-β and TNF-α genes by IRF3. This canonical signaling pathway is based on published mouse and human TLR4 knowledge.
Paper: A Comparative Review of Toll-Like Receptor 4 Expression and Functionality in Different Animal Species. Céline Vaure, et al. Front Immunol. 2014;5:316. PMC4090903, F2
Pathway figure: TLR4 intracellular signaling cascade
